ATAD2
Organism: Homo sapiens
Identifier: Q6PL18
Protein name: ATPase family AAA domain-containing protein 2

Regulation collected from pathway and interaction resources:
1. AR (Androgen receptor) induces transcription of ATAD2 [ExTRI, NTNU.Curated, TRRUST, DoRothEA confidence D; PMID 22771493]
2. E2F1 (Transcription factor E2F1) induces transcription of ATAD2 [ENCODE-proximal, ExTRI, NTNU.Curated, PAZAR, ReMap, TRRUST, DoRothEA confidence A; PMID 22771493]
3. E2F4 (Transcription factor E2F4) regulates transcription of ATAD2 [ENCODE-proximal, HTRIdb, PAZAR, ReMap, DoRothEA confidence B; PMID 17531812]
4. ESR1 (Estrogen receptor) regulates transcription of ATAD2 [HTRIdb; PMID 18414489]
5. hsa-miR-372-3p targets the mRNA of ATAD2 [miRTarBase; PMID 24552534]

Intercellular roles and location: intracellular, receptor